Organism: Schizosaccharomyces pombe
Source: Cyclebase 3.0 (Santos et al. 2015, PMID:25378319)

Genes (13):
- laf2 (Clr6-associated factor 2 Laf2): (rank 363, peak 60%)
- SPOM_SPBC1347.09 (hexaprenyldihydroxybenzoate methyltransferase): (rank 349, peak 68%)
- mug100 (protein mug100): (rank 302, peak 68%)
- osm1 (fumerate reductase): (rank 353, peak 61%)
- myo52 (myosin type V): (rank 217, peak 66%)
- atd1 (aldehyde dehydrogenase): (rank 395, peak 63%)
- nrd1 (RNA-binding protein Nrd1): (rank 305, peak 68%)
- laf1 (clr6 L-associated factor 1 Laf1): (rank 96, peak 60%)
- pho842 (inorganic phosphate transporter): (rank 326, peak 60%)
- erg31 (C-5 sterol desaturase Erg31): (rank 260, peak 68%)
- bbl1 (phosphatidate cytidylyltransferase): (rank 322, peak 60%)
- SPOM_SPBC405.02C (uncharacterized protein): (rank 341, peak 63%)
- nop12 (RNA-binding protein Nop12): (rank 433, peak 64%)

Gene list: Periodic genes peaking at 60 to 69% of the cell cycle
Peak time is given as a percentage of the cycle, counted from cell division.
Parent terms: is a Cell-cycle periodic genes (top 500 by Cyclebase rank)
